An enzyme

Reaction
* a dihydroflavonol + 2-oxoglutarate + O2 = a flavonol + succinate + CO2 + H2O

Reactions in KEGG
* Taxifolin + 2-Oxoglutarate + Oxygen <=> Quercetin + Succinate + CO2 + H2O (R02160)
* Dihydrokaempferol + 2-Oxoglutarate + Oxygen <=> Kaempferol + Succinate + CO2 + H2O (R03126)
* Dihydromyricetin + 2-Oxoglutarate + Oxygen <=> Myricetin + Succinate + CO2 + H2O (R06539)
* Dihydroflavonol + 2-Oxoglutarate + Oxygen <=> Flavonol + Succinate + CO2 + H2O (R07368)
* Pinobanksin + 2-Oxoglutarate + Oxygen <=> Galangin + Succinate + CO2 + H2O (R08082)

Substrates
* dihydroflavonol; 2-oxoglutarate; O2

Products
* flavonol; succinate; CO2; H2O

Pathways
* Flavonoid biosynthesis (map00941)
* Metabolic pathways (map01100)
* Biosynthesis of secondary metabolites (map01110)

The enzyme described above: flavonol synthase
EC 1.14.20.6
Class: Oxidoreductases > Acting on paired donors, with incorporation or reduction of molecular oxygen > With 2-oxoglutarate as one donor, and the other dehydrogenated
Systematic name: dihydroflavonol,2-oxoglutarate:oxygen oxidoreductase
Also called: FLS (gene name)

Comment
* In addition to the desaturation of (2R,3R)-dihydroflavonols to flavonols, the enzyme from Citrus unshiu (satsuma mandarin) also has a non-specific activity that trans-hydroxylates the flavanones (2S)-naringenin and the unnatural (2R)-naringenin at C-3 to kaempferol and (2R,3R)-dihydrokaempferol, respectively [2]. Requires Fe2+.

Orthologs
* flavonol synthase (FLS, K05278): Arabidopsis FLS1, FLS6, FLS2, FLS3, FLS4, FLS5

History
* EC 1.14.20.6 created 2004 as EC 1.14.11.23, transferred 2018 to EC 1.14.20.6

References
* Wellmann F et al. Functional expression and mutational analysis of flavonol synthase from Citrus unshiu. Eur J Biochem 269:4134-42 (2002) PMID:12180990
* Lukacin R et al. Flavonol synthase from Citrus unshiu is a bifunctional dioxygenase. Phytochemistry 62:287-92 (2003) PMID:12620339
* Martens S et al. Divergent evolution of flavonoid 2-oxoglutarate-dependent dioxygenases in parsley. FEBS Lett 544:93-8 (2003) PMID:12782296
* Turnbull JJ et al. Mechanistic studies on three 2-oxoglutarate-dependent oxygenases of flavonoid biosynthesis: anthocyanidin synthase, flavonol synthase, and flavanone 3beta-hydroxylase. J Biol Chem 279:1206-16 (2004) PMID:14570878
